Pathway: glycine biosynthesis
Organism: Clostridium botulinum (strain 657 / Type Ba4)

Class: Amino-acid biosynthesis

Sub-pathway: glycine from L-serine
Step 1 of 1: Serine hydroxymethyltransferase, gene glyA (CLJ_B2825), UniProt C3L181, EC 2.1.2.1
  (6R)-5,10-methylene-5,6,7,8-tetrahydrofolate + glycine + H2O = (6S)-5,6,7,8-tetrahydrofolate + L-serine [RHEA:15481]
  Cofactors: pyridoxal 5'-phosphate
  Location: Cytoplasm
  Function: Catalyzes the reversible interconversion of serine and glycine with tetrahydrofolate (THF) serving as the one-carbon carrier. This reaction serves as the major source of one-carbon groups required for the biosynthesis of purines, thymidylate, methionine, and other important biomolecules. Also exhibits THF-independent aldolase activity toward beta-hydroxyamino acids, producing glycine and aldehydes, via a retro-aldol mechanism.
  Evidence for the pathway: by sequence model
